Target: URM1
Organism: Homo sapiens
Identifier: Q9BTM9
Protein name: Ubiquitin-related modifier 1

Regulation collected from pathway and interaction resources:
1. CDK11B (Cyclin-dependent kinase 11B) acts on URM1 [HPRD, PhosphoPoint, SPIKE; PMID 16169070, 17145710]
2. ESR1 (Estrogen receptor) regulates transcription of URM1 [HTRIdb; PMID 18414489]
3. Binding partners, no direction known: ASCC2 [HPRD, SPIKE; PMID 16169070, 17145710]; CTU1 [DIP, HINT, IntAct; PMID 19017811, 21209336]; TBL3 [HPRD, SPIKE; PMID 16169070, 17145710]

Intercellular roles and location: intracellular